PathWhiz transport with no transporter recorded (Bos taurus)

1-Acyl-sn-glycerol 3-phosphate : Mitochondrial Outer Membrane => Endoplasmic Reticulum Membrane (Diffusion)
PA(16:0/16:0): Mitochondrial Outer Membrane => Mitochondrial Inner Membrane
1,2-Diacyl-sn-glycerol 3-phosphate: Mitochondrial Outer Membrane => Mitochondrial Inner Membrane (Diffusion)
Phosphatidylcholine: Endoplasmic Reticulum Membrane <=> Mitochondrial Outer Membrane (Diffusion)
an L-1-Phosphatidylethanolamine: Endoplasmic Reticulum Membrane => Mitochondrial Outer Membrane
an L-1-Phosphatidylethanolamine: Mitochondrial Inner Membrane <= Mitochondrial Outer Membrane
PE(16:0/16:0): Mitochondrial Inner Membrane => Mitochondrial membrane
PE(16:0/16:0): Endoplasmic Reticulum Membrane => Mitochondrial membrane
PC(16:0/16:0): Endoplasmic Reticulum Membrane <=> Mitochondrial membrane
an L-1-Phosphatidylserine: Endoplasmic Reticulum Membrane => Mitochondrial Inner Membrane
an L-1-Phosphatidylethanolamine: Endoplasmic Reticulum Membrane <=> Mitochondrial Inner Membrane
PS(16:0/16:0): Endoplasmic Reticulum Membrane => Mitochondrial Inner Membrane
PE(16:0/16:0): Endoplasmic Reticulum Membrane <=> Mitochondrial Inner Membrane
LysoPA(14:0/0:0): Mitochondrial Outer Membrane => Endoplasmic Reticulum Membrane
LysoPA(14:1(9Z)/0:0): Mitochondrial Outer Membrane => Endoplasmic Reticulum Membrane
LysoPA(15:0/0:0): Mitochondrial Outer Membrane => Endoplasmic Reticulum Membrane
LysoPA(16:1(9Z)/0:0): Mitochondrial Outer Membrane => Endoplasmic Reticulum Membrane
LysoPA(18:0/0:0): Mitochondrial Outer Membrane => Endoplasmic Reticulum Membrane
LysoPA(18:1(11Z)/0:0): Mitochondrial Outer Membrane => Endoplasmic Reticulum Membrane
LysoPA(18:1(9Z)/0:0): Mitochondrial Outer Membrane => Endoplasmic Reticulum Membrane
LysoPA(18:2(9Z,12Z)/0:0): Mitochondrial Outer Membrane => Endoplasmic Reticulum Membrane
LysoPA(18:3(6Z,9Z,12Z)/0:0): Mitochondrial Outer Membrane => Endoplasmic Reticulum Membrane
LysoPA(18:3(9Z,12Z,15Z)/0:0): Mitochondrial Outer Membrane => Endoplasmic Reticulum Membrane
LysoPA(18:4(6Z,9Z,12Z,15Z)/0:0): Mitochondrial Outer Membrane => Endoplasmic Reticulum Membrane
LysoPA(20:0/0:0): Mitochondrial Outer Membrane => Endoplasmic Reticulum Membrane
LysoPA(20:1(11Z)/0:0): Mitochondrial Outer Membrane => Endoplasmic Reticulum Membrane
LysoPA(20:2(11Z,14Z)/0:0): Mitochondrial Outer Membrane => Endoplasmic Reticulum Membrane
LysoPA(20:3(5Z,8Z,11Z)/0:0): Mitochondrial Outer Membrane => Endoplasmic Reticulum Membrane
LysoPA(20:3(8Z,11Z,14Z)/0:0): Mitochondrial Outer Membrane => Endoplasmic Reticulum Membrane
LysoPA(20:4(5Z,8Z,11Z,14Z)/0:0): Mitochondrial Outer Membrane => Endoplasmic Reticulum Membrane
LysoPA(20:4(8Z,11Z,14Z,17Z)/0:0): Mitochondrial Outer Membrane => Endoplasmic Reticulum Membrane
LysoPA(20:5(5Z,8Z,11Z,14Z,17Z)/0:0): Mitochondrial Outer Membrane => Endoplasmic Reticulum Membrane
LysoPA(22:0/0:0): Mitochondrial Outer Membrane => Endoplasmic Reticulum Membrane
LysoPA(22:1(13Z)/0:0): Mitochondrial Outer Membrane => Endoplasmic Reticulum Membrane
LysoPA(22:2(13Z,16Z)/0:0): Mitochondrial Outer Membrane => Endoplasmic Reticulum Membrane
LysoPA(22:4(7Z,10Z,13Z,16Z)/0:0): Mitochondrial Outer Membrane => Endoplasmic Reticulum Membrane
LysoPA(22:5(4Z,7Z,10Z,13Z,16Z)/0:0): Mitochondrial Outer Membrane => Endoplasmic Reticulum Membrane
LysoPA(22:5(7Z,10Z,13Z,16Z,19Z)/0:0): Mitochondrial Outer Membrane => Endoplasmic Reticulum Membrane
LysoPA(22:6(4Z,7Z,10Z,13Z,16Z,19Z)/0:0): Mitochondrial Outer Membrane => Endoplasmic Reticulum Membrane
LysoPA(24:0/0:0): Mitochondrial Outer Membrane => Endoplasmic Reticulum Membrane
LysoPA(24:1(15Z)/0:0): Mitochondrial Outer Membrane => Endoplasmic Reticulum Membrane
PA(16:0/16:1(9Z)): Mitochondrial Outer Membrane => Mitochondrial Inner Membrane
PA(16:0/18:0): Mitochondrial Outer Membrane => Mitochondrial Inner Membrane
PA(16:0/18:1(11Z)): Mitochondrial Outer Membrane => Mitochondrial Inner Membrane
PA(16:0/18:1(9Z)): Mitochondrial Outer Membrane => Mitochondrial Inner Membrane
PA(16:0/18:2(9Z,12Z)): Mitochondrial Outer Membrane => Mitochondrial Inner Membrane
PA(16:0/20:4(5Z,8Z,11Z,14Z)): Mitochondrial Outer Membrane => Mitochondrial Inner Membrane
PA(16:0/22:5(4Z,7Z,10Z,13Z,16Z)): Mitochondrial Outer Membrane => Mitochondrial Inner Membrane
PA(16:0/22:5(7Z,10Z,13Z,16Z,19Z)): Mitochondrial Outer Membrane => Mitochondrial Inner Membrane
PA(16:0/22:6(4Z,7Z,10Z,13Z,16Z,19Z)): Mitochondrial Outer Membrane => Mitochondrial Inner Membrane
PA(16:1(9Z)/16:0): Mitochondrial Outer Membrane => Mitochondrial Inner Membrane
PA(16:1(9Z)/16:1(9Z)): Mitochondrial Outer Membrane => Mitochondrial Inner Membrane
PA(16:1(9Z)/18:0): Mitochondrial Outer Membrane => Mitochondrial Inner Membrane
PA(16:1(9Z)/18:1(11Z)): Mitochondrial Outer Membrane => Mitochondrial Inner Membrane
PA(16:1(9Z)/18:1(9Z)): Mitochondrial Outer Membrane => Mitochondrial Inner Membrane
PA(16:1(9Z)/18:2(9Z,12Z)): Mitochondrial Outer Membrane => Mitochondrial Inner Membrane
PA(16:1(9Z)/20:4(5Z,8Z,11Z,14Z)): Mitochondrial Outer Membrane => Mitochondrial Inner Membrane
PA(16:1(9Z)/22:5(4Z,7Z,10Z,13Z,16Z)): Mitochondrial Outer Membrane => Mitochondrial Inner Membrane
PA(16:1(9Z)/22:5(7Z,10Z,13Z,16Z,19Z)): Mitochondrial Outer Membrane => Mitochondrial Inner Membrane
PA(16:1(9Z)/22:6(4Z,7Z,10Z,13Z,16Z,19Z)): Mitochondrial Outer Membrane => Mitochondrial Inner Membrane
PA(18:0/16:0): Mitochondrial Outer Membrane => Mitochondrial Inner Membrane
PA(18:0/16:1(9Z)): Mitochondrial Outer Membrane => Mitochondrial Inner Membrane
PA(18:0/18:0): Mitochondrial Outer Membrane => Mitochondrial Inner Membrane
PA(18:0/18:1(11Z)): Mitochondrial Outer Membrane => Mitochondrial Inner Membrane
PA(18:0/18:1(9Z)): Mitochondrial Outer Membrane => Mitochondrial Inner Membrane
PA(18:0/18:2(9Z,12Z)): Mitochondrial Outer Membrane => Mitochondrial Inner Membrane
PA(18:0/20:4(5Z,8Z,11Z,14Z)): Mitochondrial Outer Membrane => Mitochondrial Inner Membrane
PA(18:0/22:5(4Z,7Z,10Z,13Z,16Z)): Mitochondrial Outer Membrane => Mitochondrial Inner Membrane
PA(18:0/22:5(7Z,10Z,13Z,16Z,19Z)): Mitochondrial Outer Membrane => Mitochondrial Inner Membrane
PA(18:0/22:6(4Z,7Z,10Z,13Z,16Z,19Z)): Mitochondrial Outer Membrane => Mitochondrial Inner Membrane
PA(18:1(11Z)/16:0): Mitochondrial Outer Membrane => Mitochondrial Inner Membrane
PA(18:1(11Z)/16:1(9Z)): Mitochondrial Outer Membrane => Mitochondrial Inner Membrane
PA(18:1(11Z)/18:0): Mitochondrial Outer Membrane => Mitochondrial Inner Membrane
PA(18:1(11Z)/18:1(11Z)): Mitochondrial Outer Membrane => Mitochondrial Inner Membrane
PA(18:1(11Z)/18:1(9Z)): Mitochondrial Outer Membrane => Mitochondrial Inner Membrane
PA(18:1(11Z)/18:2(9Z,12Z)): Mitochondrial Outer Membrane => Mitochondrial Inner Membrane
PA(18:1(11Z)/20:4(5Z,8Z,11Z,14Z)): Mitochondrial Outer Membrane => Mitochondrial Inner Membrane
PA(18:1(11Z)/22:5(4Z,7Z,10Z,13Z,16Z)): Mitochondrial Outer Membrane => Mitochondrial Inner Membrane
PA(18:1(11Z)/22:5(7Z,10Z,13Z,16Z,19Z)): Mitochondrial Outer Membrane => Mitochondrial Inner Membrane
PA(18:1(11Z)/22:6(4Z,7Z,10Z,13Z,16Z,19Z)): Mitochondrial Outer Membrane => Mitochondrial Inner Membrane
PA(18:1(9Z)/16:0): Mitochondrial Outer Membrane => Mitochondrial Inner Membrane
PA(18:1(9Z)/16:1(9Z)): Mitochondrial Outer Membrane => Mitochondrial Inner Membrane
PA(18:1(9Z)/18:0): Mitochondrial Outer Membrane => Mitochondrial Inner Membrane
PA(18:1(9Z)/18:1(11Z)): Mitochondrial Outer Membrane => Mitochondrial Inner Membrane
PA(18:1(9Z)/18:1(9Z)): Mitochondrial Outer Membrane => Mitochondrial Inner Membrane
PA(18:1(9Z)/18:2(9Z,12Z)): Mitochondrial Outer Membrane => Mitochondrial Inner Membrane
PA(18:1(9Z)/20:4(5Z,8Z,11Z,14Z)): Mitochondrial Outer Membrane => Mitochondrial Inner Membrane
PA(18:1(9Z)/22:5(4Z,7Z,10Z,13Z,16Z)): Mitochondrial Outer Membrane => Mitochondrial Inner Membrane
PA(18:1(9Z)/22:5(7Z,10Z,13Z,16Z,19Z)): Mitochondrial Outer Membrane => Mitochondrial Inner Membrane
PA(18:1(9Z)/22:6(4Z,7Z,10Z,13Z,16Z,19Z)): Mitochondrial Outer Membrane => Mitochondrial Inner Membrane
PA(18:2(9Z,12Z)/16:0): Mitochondrial Outer Membrane => Mitochondrial Inner Membrane
PA(18:2(9Z,12Z)/16:1(9Z)): Mitochondrial Outer Membrane => Mitochondrial Inner Membrane
PA(18:2(9Z,12Z)/18:0): Mitochondrial Outer Membrane => Mitochondrial Inner Membrane
PA(18:2(9Z,12Z)/18:1(11Z)): Mitochondrial Outer Membrane => Mitochondrial Inner Membrane
PA(18:2(9Z,12Z)/18:1(9Z)): Mitochondrial Outer Membrane => Mitochondrial Inner Membrane
PA(18:2(9Z,12Z)/18:2(9Z,12Z)): Mitochondrial Outer Membrane => Mitochondrial Inner Membrane
PA(18:2(9Z,12Z)/20:4(5Z,8Z,11Z,14Z)): Mitochondrial Outer Membrane => Mitochondrial Inner Membrane
PA(18:2(9Z,12Z)/20:4(8Z,11Z,14Z,17Z)): Mitochondrial Outer Membrane => Mitochondrial Inner Membrane
PA(18:2(9Z,12Z)/22:5(4Z,7Z,10Z,13Z,16Z)): Mitochondrial Outer Membrane => Mitochondrial Inner Membrane
PA(18:2(9Z,12Z)/22:5(7Z,10Z,13Z,16Z,19Z)): Mitochondrial Outer Membrane => Mitochondrial Inner Membrane